Compound: Vomicine
KEGG compound C09255

## Properties
- Formula: C22H24N2O4
- Exact mass: 380.1736
- Mol weight: 380.44

## Classification
- Phytochemical compounds > Alkaloids > Alkaloids derived from tryptophan and anthranilic acid > Indole alkaloids

## Cross-references
- CAS: 125-15-5
- PubChem: 11446
- ChEBI: 10019
- KNApSAcK: C00001788
- NIKKAJI: J5.366J
